Activation, SREBF1 leads to Up Regulation, SCD-1
Key event relationship 489, AOP-Wiki
Upstream event: Activation, SREBF1
Downstream event: Up Regulation, SCD-1

Part of:
- NR1I3 (CAR) suppression leading to hepatic steatosis (AOP 58)